Equation: (+)-copalyl diphosphate = (12E)-labda-8(17),12,14-triene + diphosphate
Participants:
- (+)-copalyl diphosphate [5α,9α,10β-labda-8(20),13-dien-15-yl diphosphate(3−)]: CHEBI:58635; formula C20H33O7P2, charge -3; SMILES C=C1CC[C@H]2C(C)(C)CCC[C@]2(C)[C@H]1CC/C(C)=C/COP(=O)([O-])OP(=O)([O-])[O-]
- (12E)-labda-8(17),12,14-triene: CHEBI:138302; formula C20H32, charge 0; SMILES C=C/C(C)=C/C[C@H]1C(=C)CC[C@H]2C(C)(C)CCC[C@]12C
- diphosphate [diphosphate(3−)]: CHEBI:33019; formula HO7P2, charge -3; SMILES O=P([O-])([O-])OP(=O)([O-])O
Reaction SMILES (left to right): [H][C@@]12CCC(=C)[C@H](CC/C(C)=C/COP(=O)([O-])OP(=O)([O-])[O-])[C@@]1(C)CCCC2(C)C>>[H][C@@]12CCC(=C)[C@H](C/C=C(\C)C=C)[C@@]1(C)CCCC2(C)C.O=P([O-])([O-])OP(=O)([O-])O
Status: approved, chemically balanced.

Enzymes curated in Swiss-Prot (2 proteins, 2 organisms):
- Streptomyces anulatus (Streptomyces chrysomallus): rmnD (A0A0H5BN61; by similarity)
- Streptomyces cyslabdanicus: cldD (A0A0H5BN57; curator inference; PMID:26814669)

Literature: PMID:26814669

Enzyme classification: EC 4.2.3.193, (12E)-labda-8(17),12,14-triene synthase
Cross-references: MetaCyc RXN-18984; KEGG R11860
Rhea entry RHEA:54640.
